NECAP2 (Homo sapiens): relations recorded in Comparative Toxicogenomics Database
Gene-to-gene relations here were derived automatically, often by joining two papers through a shared chemical. They need not mean that one gene acts on the other.

NECAP2 has its expression controlled by PPARA [PMID 19710929].
NECAP2 has its state changed by AQP7 [PMID 11972053, 32406909]; AQP9 [PMID 11972053, 19341753, 32406909]; AS3MT [PMID 28537708, 32406909]; CTSL [PMID 23968587, 32406909]; GSTO1 [PMID 16930657, 32406909]; OGA; PNP [PMID 12928150, 19248796, 32406909]; SLCO1B1 [PMID 16479312, 32406909].
NECAP2 is affected by (+)-catechin [PMID 24763279]; Bisphenol B [PMID 34186270]; CGP 52608 [PMID 28238834]; FR900359 [PMID 37730182]; N(alpha)-methyl-L-tryptophan [PMID 31054353]; Resveratrol [PMID 19371625]; all-trans-retinoic acid [PMID 33167477]; aristolochic acid A [PMID 33212167]; arsenite(3-) [PMID 32406909]; benzo[a]pyrene [PMID 27901495]; benzo[a]pyrene diol epoxide I [PMID 19150397]; bisphenol A [PMID 33376534]; caffeine [PMID 35688186]; crocidolite asbestos [PMID 18687144]; cyclosporin A [PMID 20106945]; doxorubicin [PMID 29803840]; enzyme inhibitor [PMID 23301498]; formaldehyde [PMID 23649840]; ivermectin [PMID 32959892]; leflunomide [PMID 28988120]; methyl methanesulfonate [PMID 23649840]; phenobarbital [PMID 35881160]; pirinixic acid [PMID 19710929]; sodium arsenite [PMID 30528433]; valproic acid [PMID 29154799].
NECAP2 is in a complex with G3BP1; RORA.